Pathway figure: Model cell illustrates the Gq-mER signaling pathway in hypothalamic PVN CRH neurons that mediates the modulatory effect of E2 (or STX) on the M-current and on mEPSCs (1)
Paper: Gq Protein-Coupled Membrane-Initiated Estrogen Signaling Rapidly Excites Corticotropin-Releasing Hormone Neurons in the Hypothalamic Paraventricular Nucleus in Female Mice. Pu Hu, et al. Endocrinology. 2016 Sep;157(9):3604-3620. PMC5007888, F10

Caption: A model cell illustrates the Gq-mER signaling pathway in hypothalamic PVN CRH neurons that mediates the modulatory effect of E2 (or STX) on the M-current and on mEPSCs (1). E2 (or STX) activates a membrane-associated ER (mER) that is Gq coupled. The Gq protein activates PLC to catalyze the hydrolysis of membrane-bound PIP2 into IP3 and DAG (2). DAG activates PKCδ to augment adenylyl cyclase (AC) activity and generate cAMP, which in turn activates PKA (3). PKA phosphorylates KCNQ subunits to inhibit the M-current. Meanwhile, the hydrolysis of PIP2 (in step 1) in the membrane inhibits KCNQ activity. The change in ion (K+) conductance may alter the properties of EPSC (amplitude or frequency). The activation of PKA may also lead to the phosphorylation of AMPAR subunit (eg, GluR1-containing) augmenting membrane trafficking and recruitment to rapidly increases the amplitude of AMPAR currents (4).
